Gene regulatory networks in mammalian sex determination
The molecular and cellular basis of gonadal sex reversal in mice and humans. Nick Warr, et al. Wiley Interdiscip Rev Dev Biol. 2012 Jul;1(4):559-577. PMC3709125, F1

Model of gene regulatory networks in mammalian sex determination. Sex-determining genetic activity in the XY pre-Sertoli cell (PSC) is dominated by SRY-SOX9-FGF9/FGFR2. This genetic pathway is stabilized by mutually positive (curved arrows) interactions between SOX9 and FGF9, resulting in continued expression of SOX9 in the Sertoli cell lineage, in combination with antagonism (hammered lines) of ovary-determining genes/proteins (shown in red). Only a short period of SRY expression is required to upregulate Sox9 from its basal levels in the bipotential gonad. FGF9 and PGD2 support paracrine signaling (arrows exiting from lower cell), resulting in the recruitment of additional supporting cell precursors (upper PSC) that express SRY and/or SOX9 to the Sertoli cell lineage. The secreted molecules FGF9 and desert hedgehog (DHH) also function in masculinizing the germ cell and steroidogenic cell lineages, respectively. This testis-determining gene regulatory network and its downstream targets (‘testis genes’) initiate a variety of morphogenetic processes, including the migration of endothelial cells from the adjacent mesonephros, which are crucial to the formation of testis cords and the associated coelomic blood vessel. In the female (XX) gonad, the absence of SRY in pregranulosa cells (PGC) results in successful antagonism of SOX9/FGF9 by ovary-determining gene products. This causes commitment to the granulosa cell lineage and permits retinoic acid (RA) to drive ovarian germ cells into meiosis. Note the linear core of the testis-determining pathway and the somewhat more modular appearance of the ovary-determining network. Note also that NR5A1 functions at distinct stages—this is likely to be true of several molecules included. Question marks indicate missing components or uncertainty in terms of regulatory relationships. IR = INSR, INSRR, and IGF1R.

Text mining of the figure suggests these Homo sapiens genes: SOX9, SRY, PSC, PGD, FOXL2, NR5A1, CTNNB1, GATA4, ZFPM2, PTGDS, CBX2, MAP3K4, FGF9, FGFR2, WNT4, DHH, DMRT1, AMH, VNN1, SOX8, CYP26B1, CBLN4, STRA8, RSPO1, FST, PGC
